Ortholog: O-antigen biosynthesis alpha-1,4-mannosyltransferase
KEGG ortholog K25195
Symbol: rfbU, wbaU
EC: 2.4.1.378

Functional classification
  KEGG Orthology (KO) > Brite Hierarchies > Protein families: metabolism > Lipopolysaccharide biosynthesis proteins
  Enzymes > 2. Transferases > 2.4  Glycosyltransferases > 2.4.1  Hexosyltransferases > 2.4.1.378  GDP-mannose:alpha-L-Rha-(1->3)-alpha-D-Gal-PP-Und alpha-1,4-mannosyltransferase
  Lipopolysaccharide biosynthesis proteins > O-antigen repeat unit

Cross-references
  COG: COG0438
  CAZy: GT4

References
  Liu D et al. Glycosyl transferases of O-antigen biosynthesis in Salmonella enterica: identification and characterization of transferase genes of groups B, C2, and E1. J Bacteriol 175:3408-13 (1993) PMID:7684736
